Automatic matches of the figure's words to Homo sapiens gene names (unchecked): FAS, IDH1, PHGDH, IDH2, GLS, ATR

Caption: Glucose-derived metabolites can be used to generate pyruvate or to supply precursors for the pentose phosphate pathway and de novo serine synthesis. Glucose-derived pyruvate can be metabolized to lactate in the cytosol or transported into mitochondria via the pyruvate carrier. Mitochondrial pyruvate can then be used for the synthesis of acetyl-CoA and citrate. Under certain circumstances, citrate can also be generated by reductive carboxylation of glutamine. Biosynthetic reactions also require reducing equivalents in the form of NADPH, which can be supplied by cytosolic citrate, via isocitrate dehydrogenase (IDH) and the malic enzyme (ME), or by the pentose phosphate pathway.Abbreviations: FAS – Fatty acid synthase, ACC – Acetyl-CoA carboxylase, ACYL – ATP Citrate lyase, ME – Malic enzyme, IDH – Isocitrate dehydrogenase, GLS – Glutaminase, G6PDH – Glucose-6-phosphate dehydrogenase, PFK1 – Phosphofructokinase 1, PHGDH – Phosphoglycerate dehydrogenase, PGAM – Phosphoglycerate mutase, PK – Pyruvate kinase, LDH – Lactate dehydrogenase, PDH – Pyruvate dehydrogenase, ETC – Electron transport chain, OXPHOS –Oxidative phosphorylation, TCA – Tricarboxylic acid cycle.
Paper: Changing appetites: The adaptive advantages of fuel choice. Illana A. Stanley, et al. Trends Cell Biol. ;24(2):118-127. PMC3946676, Figure 1
Pathway figure: Changing appetites: The adaptive advantages of fuel choice
